RHEA:54860: (2E)-geranial + NADPH + O2 + H(+) = (1E)-2,6-dimethylhepta-1,5-dien-1-yl formate + NADP(+) + H2O

Left side:
- (2E)-geranial [geranial]: CHEBI:16980; formula C10H16O, charge 0; SMILES CC(C)=CCC/C(C)=C/C=O
- NADPH [NADPH(4−)]: CHEBI:57783; formula C21H26N7O17P3, charge -4; SMILES NC(=O)C1=CN([C@@H]2O[C@H](COP(=O)([O-])OP(=O)([O-])OC[C@H]3O[C@@H](n4cnc5c(N)ncnc54)[C@H](OP(=O)([O-])[O-])[C@@H]3O)[C@@H](O)[C@H]2O)C=CC1
- O2 [dioxygen]: CHEBI:15379; formula O2, charge 0; SMILES O=O
- H(+) [hydron]: CHEBI:15378; formula H, charge 1; SMILES [H+]
Right side:
- (1E)-2,6-dimethylhepta-1,5-dien-1-yl formate: CHEBI:138375; formula C10H16O2, charge 0; SMILES CC(C)=CCC/C(C)=C/OC=O
- NADP(+) [NADP(3−)]: CHEBI:58349; formula C21H25N7O17P3, charge -3; SMILES NC(=O)c1ccc[n+]([C@@H]2O[C@H](COP(=O)([O-])OP(=O)([O-])OC[C@H]3O[C@@H](n4cnc5c(N)ncnc54)[C@H](OP(=O)([O-])[O-])[C@@H]3O)[C@@H](O)[C@H]2O)c1
- H2O [water]: CHEBI:15377; formula H2O, charge 0; SMILES O
Reaction SMILES (left to right): CC(C)=CCC/C(C)=C/C=O.NC(=O)C1=CN([C@@H]2O[C@H](COP(=O)([O-])OP(=O)([O-])OC[C@H]3O[C@@H](N4C=NC5=C4N=CN=C5N)[C@H](OP(=O)([O-])[O-])[C@@H]3O)[C@@H](O)[C@H]2O)C=CC1.O=O.[H+]>>CC(C)=CCC/C(C)=C/OC=O.NC(=O)C1=CC=C[N+]([C@@H]2O[C@H](COP(=O)([O-])OP(=O)([O-])OC[C@H]3O[C@@H](N4C=NC5=C4N=CN=C5N)[C@H](OP(=O)([O-])[O-])[C@@H]3O)[C@@H](O)[C@H]2O)=C1.[H]O[H]
Status: approved, chemically balanced.

Enzymes curated in Swiss-Prot (5 proteins, 5 organisms):
- Homo sapiens (Human): FMO5, Flavin-containing monooxygenase 5 (P49326; physiological direction left-to-right; experimental; PMID:26771671)
- Cavia porcellus (Guinea pig): FMO5, Flavin-containing monooxygenase 5 (P49109; physiological direction left-to-right; by similarity)
- Mus musculus (Mouse): Fmo5, Flavin-containing monooxygenase 5 (P97872; physiological direction left-to-right; by similarity)
- Oryctolagus cuniculus (Rabbit): FMO5, Flavin-containing monooxygenase 5 (Q04799; physiological direction left-to-right; by similarity)
- Rattus norvegicus (Rat): Fmo5, Flavin-containing monooxygenase 5 (Q8K4C0; physiological direction left-to-right; by similarity)

Literature: PMID:26771671
